Organism: Sulfurisphaera tokodaii (strain DSM 16993 / JCM 10545 / NBRC 100140 / 7) (Sulfolobus tokodaii)

Sub-pathway: 5-phospho-alpha-D-ribose 1-diphosphate from D-ribose 5-phosphate (route I)
Step 1 of 1: Ribose-phosphate pyrophosphokinase, gene prs (STK_09460), UniProt Q973F3, EC 2.7.6.1
  D-ribose 5-phosphate + ATP = 5-phospho-alpha-D-ribose 1-diphosphate + AMP + H(+) [RHEA:15609]
  Cofactors: Mg(2+)
  Location: Cytoplasm
  Evidence for the pathway: by sequence model

Pathway: 5-phospho-alpha-D-ribose 1-diphosphate biosynthesis (metabolic intermediate biosynthesis) in Sulfurisphaera tokodaii (strain DSM 16993 / JCM 10545 / NBRC 100140 / 7) (Sulfolobus tokodaii).
